Reaction: AH2 (MNXM1105763) + (5Z,8Z,11Z,14Z)-eicosatetraenoate (MNXM1107770) + 2 O2 (MNXM735438) = A (MNXM35) + prostaglandin H2 (MNXM730289) + H2O (WATER)
Not balanced or not checked.
Compounds:
- AH2 (MNXM1105763; chebi:17499), H4*, charge 0, SMILES [H][*]([H])([H])[H]
- (5Z,8Z,11Z,14Z)-eicosatetraenoate (MNXM1107770; chebi:32395), C20H31O2, charge -1, SMILES CCCCC/C=C\C/C=C\C/C=C\C/C=C\CCCC(=O)[O-]
- O2 (MNXM735438; chebi:15379), O2, charge 0, SMILES O=O
- A (MNXM35; chebi:13193), H4*, charge 0, SMILES [H][*]([H])([H])[H]
- prostaglandin H2 (MNXM730289; chebi:57405), C20H31O5, charge -1, SMILES CCCCC[C@H](O)/C=C/[C@@H]1[C@@H](C/C=C\CCCC(=O)[O-])[C@@H]2C[C@H]1OO2
- H2O (WATER; mnx:WATER), H2O, charge 0, SMILES [H]O[H]

The same reaction in each source database:
- Rhea: (5Z,8Z,11Z,14Z)-eicosatetraenoate + AH2 + 2 O2 = prostaglandin H2 + A + H2O

Names: prostaglandin-endoperoxide synthase
EC numbers: 1.14.99.1 (prostaglandin-endoperoxide synthase)
Source identifiers: Rhea 23728
MetaNetX MNXR189462
